GDP-L-fucose synthase (gene TSTA3, UniProt Q13630, HMDBP00925, locus 8q24.3); also called GDP-4-keto-6-deoxy-D-mannose-3,5-epimerase-4-reductase, Protein FX, Red cell NADP(H)-binding protein, Short-chain dehydrogenase/reductase family 4E member 1

Organism: Homo sapiens
Type: enzyme
EC: 1.1.1.271
General function: Involved in catalytic activity
Specific function: Two step NADP-dependent conversion of GDP-4-dehydro-6-deoxy-D-mannose to GDP-fucose, involving an epimerase and a reductase reaction.
Domains: Epimerase (PF01370)

Reactions
reaction R05692 (experimental data)

Associated metabolites
GDP-L-fucose; GDP-4-Dehydro-6-deoxy-D-mannose; NADP; NADPH; Guanosine diphosphate; Hydrogen Ion; GDP-fucose

Pathways
Amino sugar and nucleotide sugar metabolism (map00520); Fructose and mannose metabolism (map00051); Fructose and mannose metabolism (map00051); Fructose intolerance, hereditary (SMP00725); Fructosuria (SMP00561); GDP-L-fucose biosynthesis via de novo pathway

Gene Ontology
Biological process: GDP-mannose metabolic process; 'de novo' GDP-L-fucose biosynthetic process; cytolysis; leukocyte cell-cell adhesion
Cellular component: cytoplasm
Function: binding; catalytic activity; cofactor binding; coenzyme binding
Molecular function: nucleotide binding; electron carrier activity; isomerase activity; coenzyme binding; GDP-4-dehydro-D-rhamnose reductase activity; GDP-L-fucose synthase activity
Process: metabolic process; cellular metabolic process

References
PMID 14702039, PMID 15489334, PMID 19608861, PMID 8910301, PMID 7803801